Reaction: ADP + (Z)-3-Fluoro-phosphoenolpyruvate <-> ATP + 3-Fluoropyruvate (SABIO-RK)

Oryctolagus cuniculus: pyruvate kinase (EC 2.7.1.40).
  ADP + (Z)-3-Fluoro-phosphoenolpyruvate => 3-Fluoropyruvate + ATP; pH 7.4, 25 °C; concentration(Mg2+) 0.002 M, concentration(ADP) 0.001 M, concentration((Z)-3-Fluoro-phosphoenolpyruvate) 0 to 0.002 M, Vmax 4.383e-06 katal g^-1, Vmax/Km((Z)-3-Fluoro-phosphoenolpyruvate) 876.7 s^-1 g^-1, Km((Z)-3-Fluoro-phosphoenolpyruvate) 5e-06 M
Oryctolagus cuniculus: pyruvate kinase (EC 2.7.1.40), PKM (P11974). Source: Stereoselectivity of interaction of phosphoenolpyruvate analogues with various phosphoenolpyruvate-utilizing enzymes (PMID 6712918).
  ADP + (Z)-3-Fluoro-phosphoenolpyruvate => ATP + 3-Fluoropyruvate; tissue muscle; activated by Mn2+; pH 7.4, 25 °C; concentration((Z)-3-Fluoro-phosphoenolpyruvate) 0 to 0.002 M, concentration(ADP) 0.001 M, concentration(Mn2+) 0.004 M, Km((Z)-3-Fluoro-phosphoenolpyruvate) 5.2e-06 M, Vmax/Km((Z)-3-Fluoro-phosphoenolpyruvate) 351.7 s^-1 g^-1, Vmax 1.833e-06 katal g^-1